A KEGG module

## Reaction steps
(1) D-Fructose 6-phosphate + D-Glyceraldehyde 3-phosphate => D-Erythrose 4-phosphate + D-Xylulose 5-phosphate. D-Fructose 6-phosphate + D-Glyceraldehyde 3-phosphate <=> D-Erythrose 4-phosphate + D-Xylulose 5-phosphate (R01067, EC 2.2.1.1); catalysed by transketolase (tktA, tktB, K00615). Genes: human TKT, TKTL1, TKTL2; budding yeast TKL2, TKL1; Arabidopsis AT2G45290, AT3G60750; E. coli tktB, tktA.
(2) D-Erythrose 4-phosphate + D-Fructose 6-phosphate => Sedoheptulose 7-phosphate + D-Glyceraldehyde 3-phosphate. Sedoheptulose 7-phosphate + D-Glyceraldehyde 3-phosphate <=> D-Erythrose 4-phosphate + D-Fructose 6-phosphate (R08575, EC 2.2.1.2); catalysed by transaldolase (TALDO1, talB, K00616), transaldolase / glucose-6-phosphate isomerase (tal-pgi, K13810). Genes: human TALDO1; budding yeast NQM1, TAL1; Arabidopsis AT1G12230, TRA2; E. coli talB, talA.
(3) Sedoheptulose 7-phosphate + D-Glyceraldehyde 3-phosphate => D-Ribose 5-phosphate + D-Xylulose 5-phosphate. Sedoheptulose 7-phosphate + D-Glyceraldehyde 3-phosphate <=> D-Ribose 5-phosphate + D-Xylulose 5-phosphate (R01641, EC 2.2.1.1); catalysed by transketolase (tktA, tktB, K00615). Genes: human TKT, TKTL1, TKTL2; budding yeast TKL2, TKL1; Arabidopsis AT2G45290, AT3G60750; E. coli tktB, tktA.
(4) D-Xylulose 5-phosphate => D-Ribulose 5-phosphate. D-Ribulose 5-phosphate <=> D-Xylulose 5-phosphate (R01529, EC 5.1.3.1); catalysed by ribulose-phosphate 3-epimerase (rpe, RPE, K01783). Genes: human RPE, RPEL1; budding yeast RPE1; Arabidopsis AT1G63290, AT3G01850, RPE; E. coli rpe.
(5) D-Ribulose 5-phosphate => D-Ribose 5-phosphate. D-Ribose 5-phosphate <=> D-Ribulose 5-phosphate (R01056, EC 5.3.1.6); catalysed by ribose 5-phosphate isomerase A (rpiA, K01807), ribose 5-phosphate isomerase B (rpiB, K01808). Genes: human 101060545, RPIA; budding yeast RKI1; Arabidopsis RSW10, RPI2, EMB3119, AT5G44520; E. coli rpiA, rpiB.

## Required orthologs, block by block
(1) transketolase (tktA, tktB, K00615)
(2) transaldolase (TALDO1, talB, K00616) or transaldolase / glucose-6-phosphate isomerase (tal-pgi, K13810)
(3) ribulose-phosphate 3-epimerase (rpe, RPE, K01783)
(4) ribose 5-phosphate isomerase A (rpiA, K01807) or ribose 5-phosphate isomerase B (rpiB, K01808)

## Logical definition
K00615 (K00616,K13810) K01783 (K01807,K01808)

## Organisms with the complete set
* 9386 genomes: Bacteria 8129, Animals 783, Fungi 184, Plants 180, Archaea 46, Other 32, Protists 32
* Including Homo sapiens (human), Mus musculus (house mouse), Drosophila melanogaster (fruit fly), Caenorhabditis elegans (nematode), Saccharomyces cerevisiae (budding yeast), Arabidopsis thaliana (thale cress), Escherichia coli K-12 MG1655, Bacillus subtilis subsp. subtilis 168

This module is Pentose phosphate pathway, non-oxidative phase, fructose-6P => ribose-5P.
KEGG module M00007
Class: Pathway modules > Carbohydrate metabolism > Central carbohydrate metabolism

## Pathways
* Pentose phosphate pathway (map00030)
* Metabolic pathways (map01100)
* Microbial metabolism in diverse environments (map01120)
* Carbon metabolism (map01200)
* Biosynthesis of amino acids (map01230)

## References
* Salway JG and Asou Y (ed). [Metabolism at a Glance (2nd ed)] (In Japanese) Medical Sciences International (2000)
